Appl2 (MGI:MGI:2384914)
Organism: Mus musculus
Type: Gene Ontology causal activity model

Annotated activities:
- Appl2 acts causally upstream of or within cell population proliferation [sequence orthology: GO_REF:0000008]
- Appl2 has small GTPase binding [sequence orthology: GO_REF:0000008]
Other statements:
- Appl2 (located in cytoplasm) [sequence orthology: GO_REF:0000008]
- Appl2 (located in nucleus) [sequence orthology: GO_REF:0000008]